# Cipaglucosidase alfa (USAN)
KEGG drug D11798
Also called: Cipaglucosidase alfa (genetical recombination) (JAN); Cipaglucosidase alfa-atga; Pombiliti (TN)

Properties:
Formula: C4489H6817N1197O1298S32
Exact mass: 99284.5283
Mol weight: 99346.54
Type: Peptide Enzyme replacement therapy product
Sequence: QQGASRPGPR DAQAHPGRPR AVPTQCDVPP NSRFDCAPDK AITQEQCEAR GCCYIPAKQG LQGAQMGQPW CFFPPSYPSY KLENLSSSEM GYTATLTRTT PTFFPKDILT LRLDVMMETE NRLHFTIKDP ANRRYEVPLE TPHVHSRAPS PLYSVEFSEE PFGVIVRRQL DGRVLLNTTV APLFFADQFL QLSTSLPSQY ITGLAEHLSP LMLSTSWTRI TLWNRDLAPT PGANLYGSHP FYLALEDGGS AHGVFLLNSN AMDVVLQPSP ALSWRSTGGI LDVYIFLGPE PKSVVQQYLD VVGYPFMPPY WGLGFHLCRW GYSSTAITRQ VVENMTRAHF PLDVQWNDLD YMDSRRDFTF NKDGFRDFPA MVQELHQGGR RYMMIVDPAI SSSGPAGSYR PYDEGLRRGV FITNETGQPL IGKVWPGSTA FPDFTNPTAL AWWEDMVAEF HDQVPFDGMW IDMNEPSNFI RGSEDGCPNN ELENPPYVPG VVGGTLQAAT ICASSHQFLS THYNLHNLYG LTEAIASHRA LVKARGTRPF VISRSTFAGH GRYAGHWTGD VWSSWEQLAS SVPEILQFNL LGVPLVGADV CGFLGNTSEE LCVRWTQLGA FYPFMRNHNS LLSLPQEPYS FSEPAQQAMR KALTLRYALL PHLYTLFHQA HVAGETVARP LFLEFPKDSS TWTVDHQLLW GEALLITPVL QAGKAEVTGY FPLGTWYDLQ TVPVEALGSL PPPPAAPREP AIHSEGQWVT LPAPLDTINV HLRAGYIIPL QGPGLTTTES RQQPMALAVA LTKGGEARGE LFWDDGESLE VLERGAYTQV IFLARNNTIV NELVRVTSEG AGLQLQKVTV LGVATAPQQV LSNGVPVSNF TYSPDTKVLD ICVSLLMGEQ FLVSWC (Disulfide bridge: 26-53, 36-52, 47-71, 477-502, 591-602)

Efficacy:
Enzyme replacement (alpha-glucosidase)

Diseases:
Pompe disease

Targets:
GAA* [HSA_VAR:2548v1]

Pathways of the targets:
Galactose metabolism (hsa00052)
Starch and sucrose metabolism (hsa00500)
Lysosome (hsa04142)

Networks:
Glycogen metabolism (nt06017)

Classification:
Anatomical Therapeutic Chemical (ATC) classification > A ALIMENTARY TRACT AND METABOLISM > A16 OTHER ALIMENTARY TRACT AND METABOLISM PRODUCTS > A16A OTHER ALIMENTARY TRACT AND METABOLISM PRODUCTS > A16AB Enzymes > A16AB23 Cipaglucosidase alfa
Therapeutic category of drugs in Japan > 3  Agents affecting metabolism > 39  Other agents affecting metabolism > 395  Enzyme preparations > 3959  Others
Target-based classification of drugs > Enzymes > Hydrolases (EC3) > Glycosidases > GAA* [HSA_VAR:2548v1]
New drug approvals in the USA [br08319.html] > New molecular entities and new therapeutic biological products
New drug approvals in Europe [br08329.html] > European public assessment reports (EPAR) authorised medicine
New drug approvals in Japan [br08318.html] > Drugs with new active ingredients
New drug approvals in the USA, Europe and Japan [br08328.html] > Approval dates by FDA, EMA and PMDA
Pharmacogenomic biomarkers [br08341.html] > Germline mutations in genetic disorder treatments

Comment:
Treatment of Pompe disease
Therapeutic category: 3959
ATC code: A16AB23
Product: D11798<JP/US>

Cross-references:
CAS: 2359727-71-0
PubChem: 405226664
